Pathway figure: Harnessing nanozymes as next-generation antimicrobial agents: From mechanisms to therapeutic strategies
Paper: Harnessing nanozymes as next-generation antimicrobial agents: From mechanisms to therapeutic strategies. Shanshan Feng, et al. Mater Today Bio. 2025 Dec;35(NA). PMC12859674, F2

Caption: Antibacterial mechanisms: Traditional antibiotics target a single metabolic pathway, whereas nanozymes generate ROS via multi-enzyme-mimetic activities to synergistically eradicate bacteria
